autophagy-related protein 40
KEGG ortholog K28118
Symbol: ATG40

## Genes in model organisms
  Saccharomyces cerevisiae (budding yeast): ATG40
